15-acetyldeoxynivalenol
Homo sapiens, Comparative Toxicogenomics Database, MeSH C046760

15-acetyldeoxynivalenol results in increased expression of mRNA:
- ADRB2, ANGPTL4, ARC, AREG, ARID5A, ARL5B, ARRDC4, ATOSB, BDKRB1, BDKRB2, BHLHE40, BTG2, C11orf96, CCDC116, CCL3, CCL3L3, CCL4, CCR7, CFL1P1, CREM, CXCL8, CXCR4, DDIT3, DIXDC1, DLX1, DLX2, DMRT2, DNAJB5, DUSP10, DUSP8, EGR3, EMX2, EPHB3, EREG, FAM43A, FAM90A7, FBP2, FGF9, FJX1, GEM, GFOD1, GTF2IRD2, HAS2, HOXB2, HPSE2, IL10RA, IL1B, IQCN, IRGM, KCNJ2, KLF10, LINC00312, MAN1B1, MFSD2A, MIR7-3HG, MRAS, MROH3P, MXD1, NEURL3, NR4A3, NWD2, PCDH9, PER1, PRECSIT, RCAN1, REM2, RGS16, RHOH, RND1, SIX1, SLC34A1, SPANXN5, STMN4, STOX2, TFAP2A, TMCC2, TMEM88, TNF, UCP1, ZBTB21, ZC3H12D, ZFP2, ZNF77 (PMID 23792671)
- ATF3 (PMID 19101521)
- ATF6 (PMID 20682335)

15-acetyldeoxynivalenol results in decreased activity of protein:
- AR, PPARG (PMID 27481073)

15-acetyldeoxynivalenol results in decreased expression of mRNA:
- ERN1, HSPA5 (PMID 20682335)

15-acetyldeoxynivalenol results in increased secretion of protein:
- CXCL8 (PMID 23792671)

15-acetyldeoxynivalenol results in increased phosphorylation of protein:
- EIF2A (PMID 20682335)

Interactions in context:
- [15-acetyldeoxynivalenol co-treated with 3-acetyldeoxynivalenol co-treated with deoxynivalenol co-treated with zearalenol co-treated with Zearalenone] results in decreased activity of AR protein (PMID 27481073)
- [15-acetyldeoxynivalenol co-treated with 3-acetyldeoxynivalenol co-treated with deoxynivalenol] results in decreased activity of AR protein (PMID 27481073)
- [Acetylmuramyl-Alanyl-Isoglutamine binds to and results in increased activity of NOD2 protein] promotes the reaction [15-acetyldeoxynivalenol results in increased expression of ATF3 mRNA] (PMID 22003189)
- [15-acetyldeoxynivalenol co-treated with 3-acetyldeoxynivalenol co-treated with deoxynivalenol co-treated with zearalenol co-treated with Zearalenone] results in decreased activity of THRB protein (PMID 27481073)

Effects on cell and tissue processes:
- [15-acetyldeoxynivalenol co-treated with 3-acetyldeoxynivalenol co-treated with deoxynivalenol co-treated with zearalenol co-treated with Zearalenone] results in increased nuclear estrogen receptor activity (PMID 27481073)
- 15-acetyldeoxynivalenol results in increased nuclear estrogen receptor activity (PMID 27481073)
